Organism: Homo sapiens
Source: PhosphoSitePlus regulatory sites

Modified sites with a known effect (1):
- T406 phosphorylation: AQRARSGtFDLLEMD | function: enzymatic activity, inhibited | process: cell growth, induced | note: inhibits ACLY activity | PMID 35896750

Protein: PANK4 (pantothenate kinase 4 (inactive))
Protein type: Cofactor and Vitamin Metabolism - pantothenate and CoA biosynthesis; EC 2.7.1.33; Kinase, other
UniProt: Q9NVE7
